MNXR192643: RXN-9385.c

Reaction: diphosphate (MNXM11) + coenzyme F390-A (MNXM1364102) = coenzyme gamma-F420-2 (MNXM1364225) + H(+) (MNXM1) + ATP (MNXM3)
Mass and charge balanced.
Compounds:
- diphosphate (MNXM11; chebi:33019), HO7P2, charge -3, SMILES [H]OP(=O)([O-])OP(=O)([O-])[O-]
- coenzyme F390-A (MNXM1364102; chebi:62784), C39H48N10O24P2, charge 0, SMILES C[C@H](OP(=O)(O)OC[C@@H](O)[C@@H](O)[C@@H](O)CN1C2=CC(OP(=O)(O)OC[C@H]3O[C@@H](N4C=NC5=C4N=CN=C5N)[C@H](O)[C@@H]3O)=CC=C2C=C2C(=O)NC(=O)N=C21)C(=O)N[C@@H](CCC(=O)N[C@@H](CCC(=O)O)C(=O)O)C(=O)O
- coenzyme gamma-F420-2 (MNXM1364225; chebi:16848), C29H36N5O18P, charge 0, SMILES C[C@H](OP(=O)(O)OC[C@@H](O)[C@@H](O)[C@@H](O)CN1C2=CC(O)=CC=C2C=C2C(=O)NC(=O)N=C21)C(=O)N[C@@H](CCC(=O)N[C@@H](CCC(=O)O)C(=O)O)C(=O)O
- H(+) (MNXM1; mnx:PROTON), H, charge 1, SMILES [H+]
- ATP (MNXM3; chebi:30616), C10H12N5O13P3, charge -4, SMILES NC1=NC=NC2=C1N=CN2[C@@H]1O[C@H](COP(=O)([O-])OP(=O)([O-])OP(=O)([O-])[O-])[C@@H](O)[C@H]1O
EC numbers: 2.7.7.M12

The same reaction in each source database:
- ModelSEED rxn25532 (RXN-9385.c): ATP + coenzyme F420-2 = PPi + H+ + F390-A
